Protein GrpE (grpE, b2614, UniProt P09372)

Organism: Escherichia coli K-12 MG1655
General function: response to heat
Specific function: Participates actively in the response to hyperosmotic and heat shock by preventing the aggregation of stress-denatured proteins, in association with DnaK and GrpE. It is the nucleotide exchange factor for DnaK and may function as a thermosensor. Unfolded proteins bind initially to DnaJ; upon interaction with the DnaJ-bound protein, DnaK hydrolyzes its bound ATP, resulting in the formation of a stable complex. GrpE releases ADP from DnaK; ATP binding to DnaK triggers the release of the substrate protein, thus completing the reaction cycle. Several rounds of ATP-dependent interactions between DnaJ, DnaK and GrpE are required for fully efficient folding.

Gene Ontology:
Function: adenyl-nucleotide exchange factor activity; cytoplasm; protein folding; protein unfolding; response to heat